Anti-Hepatocellular Carcinoma Effect and Molecular Mechanism of the Estrogen Signaling Pathway
Anti-Hepatocellular Carcinoma Effect and Molecular Mechanism of the Estrogen Signaling Pathway. Yusheng Guo, et al. Front Oncol. 2021;11:763539. PMC8789654, F5

The role and mechanism of the estrogen signaling pathway in viral liver cancer. The estrogen signaling pathway can inhibit the progress of HBV-related HCC by regulating inflammatory mediators. The products of HBV can in turn counteract the estrogen signaling pathway and inhibit its protective effect.

Possible Homo sapiens genes, matched automatically to the figure's text: MYD88, IRAK1, HDAC1
